Candidate Homo sapiens genes, from OCR of the figure and alias matching: SFRP4, APP, SUCLA2, TF, KYAT1, HAT1, DECR1, CDKN2A, ZNF346, RMND5B, RMND5A, KITLG

Caption: A model of the plant salt tolerance mechanism regulated by hormones under salt stress. (A) Salt stress induces an increase in ABA levels. The enhanced binding of ABA to PYR/PYL/RCAR alters its conformation and promotes its interaction with PP2C, thereby inhibiting the activity of PP2C and stimulating the activity of SnRK2. The formation of the PYR/PYL/RCAR-PP2C-SnRK2 complex is a crucial component of the ABA signaling pathway. This complex phosphorylates bZIPs, enhancing its activity. Subsequently, bZIPs translocate to the nucleus to regulate the expression of ABA-responsive genes. Additionally, the complex can phosphorylate SLAC1 and KAT1 on the plasma membrane, facilitating stomatal closure. ABA can also induce stomatal closure through NADPH oxidase-mediated hydrogen peroxide production. (B) Under normal conditions, the interaction between IAA and TIR1 leads to the ubiquitination and degradation of Aux/IAA, thereby alleviating the inhibition of Aux/IAA on the activity of the ARF transcription factor. However, under salt stress, the reduced expression of TIR1 prevents the degradation of Aux/IAA, resulting in the continued inhibition of ARF transcription factor activity. (C) DELLA acts as a negative regulator in the GA signal transduction pathway. GA forms a complex with GID1 and DELLA, leading to the degradation of DELLA and thereby alleviating its inhibitory effect on GA-responsive genes. Under salt stress, the GA/GID1 complex binds to the N-terminus of DELLA, inducing a conformational change in DELLA that prevents GID2 from binding to it. As a result, DELLA is not degraded, which allows it to maintain its inhibitory effect on gene transcription. The cross means that this process is inhibited. (D) JA, induced by salt stress, is recognized by COI1, forming the COI1-JA complex. This complex releases JAZ from its association with co-repressors (NINJA, TPL), which normally inhibit the transcription of JA-responsive genes. Subsequently, JAZ undergoes ubiquitination and is degraded by the 26S proteasome, thereby removing the inhibition on the transcription of JA-responsive genes. ABA, abscisic acid; PP2C, protein phosphatase 2C; SnRK2, sucrose nonfermenting1-related protein kinase 2; SLAC1, slow anion channel 1; KAT1, potassium channel 1; TIR1, transport inhibitor response 1; Aux/IAA, auxin/indole 3-acetic acid; GA, gibberellin; GID, gibberellin insensitive dwarf; JA, jasmonic acid; COI1, coronatine-insensitive 1; JAZ, jasmonate ZIM domain
Paper: Understanding of Plant Salt Tolerance Mechanisms and Application to Molecular Breeding. Yuxia Zhou, et al. Int J Mol Sci. 2024 Oct;25(20). PMC11507592, F5
Pathway figure: The plant salt tolerance mechanism regulated by hormones under salt stress
